NADH to hydrogen peroxide electron transfer

Organisms with evidence: Escherichia coli str. K-12 substr. MG1655
Source: MetaCyc

Steps:
1. a menaquinone + 5 H+ + NADH => 4 H+ [out] + a menaquinol + NAD+ (EC 1.6.5.-; RXN0-5388)
   enzyme: NADH:menaquinone oxidoreductase (H+-transporting) [Escherichia coli], encoded by nuoA (b2288) + nuoH (b2282) + nuoJ (b2280) + nuoK (b2279) + nuoL (b2278) + nuoM (b2277) + nuoN (b2276) + nuoI (b2281) + nuoG (b2283) + nuoF (b2284) + nuoE (b2285) + nuoC (b2286) + nuoB (b2287); located in inner membrane (sensu Gram-negative Bacteria)
2. a menaquinol + hydrogen peroxide [out] => a menaquinone + 2 H2O [out] (EC 1.11.1.-; RXN-19020)
   enzyme: cytochrome c peroxidase [Escherichia coli], encoded by ccp (b3518); cofactors: heme c; located in inner membrane (sensu Gram-negative Bacteria), periplasm (sensu Gram-negative Bacteria)

Genes (14): nuoA, nuoH, nuoJ, nuoK, nuoL, nuoM, nuoN, nuoI, nuoG, nuoF, nuoE, nuoC, nuoB, ccp

Identifier: PWY0-1590
Pathway class: Electron Transfer Chains
Expected taxonomic range: Dikarya; Bacteria
